Ddhd2 (MGI:MGI:1919358)
Organism: Mus musculus
Type: Gene Ontology causal activity model

Annotated activities:
- Ddhd2 acts causally upstream of or within lipid droplet organization (occurs in brain; occurs in CNS neuron (sensu Vertebrata)) [PMID 25267624]
- Ddhd2 acts causally upstream of or within triglyceride catabolic process (occurs in brain) [PMID 25267624]
- Ddhd2 acts causally upstream of or within positive regulation of mitochondrial fission (occurs in fibroblast) [PMID 24599962]
- Ddhd2 acts causally upstream of or within visual learning [PMID 25267624]
- Ddhd2 acts causally upstream of or within locomotory behavior [PMID 25267624]
- Ddhd2 has triacylglycerol lipase activity; occurs in brain [PMID 25267624]
Other statements:
- Ddhd2 (located in membrane (part of brain)) [PMID 25267624]